Category: Kinase;RGC
Organism: Homo sapiens
Source: Almen2009, classes

Members (6):
- GUCY2C, GUCY2D, GUCY2F, NPR1, NPR2, NPR3